Protein: BUB1B (BUB1 mitotic checkpoint serine/threonine kinase B)
Species: Homo sapiens
Database: PhosphoSitePlus regulatory sites
Protein type: EC 2.7.11.1; KINASE; Kinase, protein; Protein kinase, Other; Protein kinase, Ser/Thr (non-receptor); Tumor suppressor
UniProt: O60566

Modified sites with a known effect (10):
- K250 sumoylation: IRVGGALkAPSQNRG | function: protein degradation | process: cell cycle regulation | PMID 22167194
- K250 acetylation: IRVGGALkAPSQNRG | function: protein stabilization; ubiquitination | process: cell cycle regulation; carcinogenesis, inhibited | PMID 19407811; 22340495
- T620 phosphorylation: RAARFVStPFHEIMS | function: protein stabilization; molecular association, regulation; phosphorylation | process: cell cycle regulation; cytoskeletal reorganization; signaling pathway regulation | protein binding: PLK1 (induced) | note: induces KNL1-MELT signaling; induces phosphorylation at S676 and T680; in vitro and in vivo association with PLK1 | PMID 17785528; 33125045; 37712330
- S670 phosphorylation: TLSIKKLsPIIEDSR | function: molecular association, regulation; intracellular localization; phosphorylation | process: cell cycle regulation; cytoskeletal reorganization | protein binding: PPP2R5A (induced); PPP2CA (induced) | note: pS670 Ab delayed anaphase onset in vivo and in vitro; inhibits phosphorylation at T620; regulates chromosome congression; chromosome segregation during mitosis and mitotic progression;  T680 is independent of attachment status and may correlate with lack of interkinetochore tension.; regulates KNL1 phosphorylation; phosphorylated at kinetochores at the onset of mitosis; kinetochore-microtubule attachment | PMID 19015317; 20016069; 23079597; 23345399; 33207204; 37712330
- S676 phosphorylation: LSPIIEDsREATHSS | function: molecular association, regulation; intracellular localization; phosphorylation | process: cell cycle regulation; cytoskeletal reorganization | protein binding: PPP2R5A (induced); PPP2CA (induced) | note: inhibits phosphorylation at T620; regulates chromosome congression; kinetochore-microtubule stability and lack of tension ; chromosome segregation during mitosis and mitotic progression;  T680 is independent of attachment status and may correlate with lack of interkinetochore tension.; regulates KNL1 phosphorylation; kinetochore-microtubule attachment; spindle activation checkpoint (SAC) | PMID 17785528; 20016069; 23079597; 23345399; 27568981; 33207204; 37712330
- T680 phosphorylation: IEDSREAtHSSGFSG | function: molecular association, regulation; intracellular localization; phosphorylation | process: cell cycle regulation | protein binding: PPP2R5A (induced); PPP2CA (induced) | note: T680 is independent of attachment status and may correlate with lack of interkinetochore tension.; inhibits phosphorylation at T620; kinetochore-microtubule attachment | PMID 23079597; 37712330
- T792 phosphorylation: PRNSAELtVIKVSSQ | function: enzymatic activity, induced | process: cell cycle regulation | note: facilitates chromosome alignment during prometaphase | PMID 17376779
- S884 phosphorylation: EIVHGDLsPRCLILR | function: enzymatic activity, inhibited | process: cell cycle regulation | PMID 22698286
- T1008 phosphorylation: LNANDEAtVSVLGEL | function: enzymatic activity, induced | process: cell cycle regulation | note: facilitates chromosome alignment during prometaphase | PMID 17376779
- S1043 phosphorylation: WKVGKLTsPGALLFQ | process: cell cycle regulation | note: pS1043 Ab delayed anaphase onset in vivo and in vitro | PMID 19015317
